Text mining of the figure suggests these Homo sapiens genes: CD3G, CD8A, CD8B, TRA, CD3E, TRB, FANCB, CD247, CD3D, TRG, TRD

Caption: Soluble T cell receptor (TCR) therapy. (a) The MHC-I antigen presentation pathway is predicted to present at least one peptide from any protein present in a cell at 500 copies or more. This clever system allows the TCRs on the surface of MHC-I-restricted T cells to inspect the cellular proteome from the cell surface and detect internal anomalies. This ‘X-ray vision’ allows TCRs to access a far greater number of cellular targets than are available to monoclonal antibodies. Phage-display and directed evolution of TCRs can generate very high-affinity molecules (KD < 10 pM) that bind to the cognate peptide-MHC (pMHC) with very long half-lives (several hours). These molecules can then be used to deliver therapeutic payloads to specific cells in vivo. (b) High-affinity tumour-specific TCRs can be ‘fused’ to a CD3-specific Fab fragment to produce a bi-specific molecule. Such molecules have recently been used to induce cancer regression .
Paper: The T cell antigen receptor: the Swiss army knife of the immune system. M Attaf, et al. Clin Exp Immunol. 2015 Jul;181(1):1-18. PMC4469151, F9
Pathway figure: Soluble T cell receptor (TCR) therapy
